Glycerolipid metabolism in Medicago truncatula (Barrel medic) (Medicago tribuloides)

Class: Lipid metabolism

Member: Glycerol-3-phosphate acyltransferase RAM2, gene RAM2 (MTR_1g040500), UniProt K7PEY4, EC 2.3.1.15
  sn-glycerol 3-phosphate + an acyl-CoA = a 1-acyl-sn-glycero-3-phosphate + CoA [RHEA:15325]
  Location: Membrane; Multi-pass membrane protein
  Function: Involved in the production of cutin monomers (PubMed:23122843). Esterifies acyl-group from acyl-ACP to the sn-2 position of glycerol-3-phosphate, a step in cutin biosynthesis (Probable). Required for colonization of the root by mycorrhizal fungi, and appropriate hyphopodia and arbuscule formation (PubMed:23122843). Cutin monomers act as plant signals that promote colonization by arbuscular mycorrhizal fungi (PubMed:23122843). This signaling function has been recruited by pathogenic oomycetes to facilitate appressoria formation and their own invasion (PubMed:23122843).
  Evidence for the pathway: curator inference
